MNXR202947: ent-copalyl-diphosphate diphosphate-lyase (cyclizing, ent-beyerene-forming)

Reaction: diphosphate + ent-beyerene = ent-copalyl diphosphate
Mass and charge balanced.
Compounds:
- diphosphate (MNXM11; chebi:33019), HO7P2, charge -3, SMILES [H]OP(=O)([O-])OP(=O)([O-])[O-]
- ent-beyerene (MNXM30042; chebi:229601), C20H32, charge 0, SMILES CC1(C)CCC[C@]2(C)[C@@H]1CC[C@@]13C=C[C@@](C)(CC[C@H]12)C3
- ent-copalyl diphosphate (MNXM720; chebi:58553), C20H33O7P2, charge -3, SMILES C=C1CC[C@@H]2C(C)(C)CCC[C@@]2(C)[C@@H]1CC/C(C)=C/COP(=O)([O-])OP(=O)([O-])[O-]
EC numbers: 4.2.3.229 (ent-beyerene synthase)

The same reaction in each source database:
- KEGG R13313 (ent-copalyl-diphosphate diphosphate-lyase (cyclizing, ent-beyerene-forming)): ent-Copalyl diphosphate <=> ent-Beyerene + Diphosphate
- Rhea 79011: ent-copalyl diphosphate = ent-beyerene + diphosphate
